Organism: Homo sapiens

Regulation collected from pathway and interaction resources:
- ATR (Serine/threonine-protein kinase ATR) acts on [this gene product] [SPIKE; PMID 18077418]
- AR (Androgen receptor) regulates transcription of [this gene product] [HTRIdb; PMID 20610535]
- FOXP3 (Forkhead box protein P3) regulates transcription of [this gene product] [HTRIdb; PMID 20554955]
- hsa-miR-15a-5p targets the mRNA of [this gene product] [miRecords; PMID 18362358]
- hsa-miR-16 targets the mRNA of [this gene product] [miRecords; PMID 18362358]
- Binding partners, no direction known: ARIH2 [HPRD, HuRI, IntAct, SPIKE; PMID 16189514, 25416956, 32296183, 16713569]; PCBP1 [HPRD, SPIKE; PMID 16713569]; [this gene product] [HINT, HPRD, HuRI, IntAct; PMID 22132858, 25860585, 16169070, 16501559, 16189514, 21988832, 25416956, 32296183]

Intercellular roles and location: intracellular

Target: UGP2
Identifier: Q16851
Protein name: UTP--glucose-1-phosphate uridylyltransferase